Relations of Homo sapiens CISD1 in HumanCyc, through Pathway Commons
These relations were computed from reaction records, so a cited paper may support only one of the underlying steps.

CISD1 catalyses a step that follows the step catalysed by ABAT [PMID 36194135]; CNDP2 [PMID 19346245, 36194135]; CTH [PMID 10212249, 36194135]; D2HGDH [PMID 15070399, 36194135]; GOT1L1 [PMID 36194135]; GPT [PMID 1931970, 36194135]; GPT2 [PMID 11863375, 36194135]; IDH1 [PMID 15173171, 36194135]; IDH2 [PMID 11969, 36194135]; L2HGDH [PMID 36194135]; PCYOX1 [PMID 36194135]; PSAT1 [PMID 12633500, 36194135]; SLC1A4 [PMID 36194135].
CISD1 catalyses a step that precedes the step catalysed by ABAT [PMID 36194135]; EARS2 [PMID 36194135]; EPRS1 [PMID 36194135]; FPGS [PMID 8662720, 36194135]; GAD1 [PMID 10673368, 36194135]; GAD2 [PMID 10673368, 36194135]; GCLC [PMID 9675072, 16608839, 36194135]; GCLM [PMID 9675072, 16608839, 36194135]; GLUL [PMID 8551033, 9359847, 19895308, 36194135]; GOT1L1 [PMID 36194135]; GPT [PMID 1931970, 36194135]; GPT2 [PMID 11863375, 36194135]; NAGS [PMID 7126172, 36194135]; PSAT1 [PMID 12633500, 36194135]; RIMKLA [PMID 36194135]; SLC17A6 [PMID 36194135]; SLC17A7 [PMID 36194135]; SLC17A8 [PMID 36194135]; SLC3A2 [PMID 7358676, 36194135]; SLC7A11 [PMID 7358676, 36194135].